Other reactions (part 28 of 36)

ModelSEED model template for human. Each reaction is followed by the functional roles that bring it into a model.

NADPH + O2 + H+ + Corticosterone => H2O + NADP + 18-Hydroxycorticosterone (rxn26989; gapfilling)
NADPH + O2 + H+ + 18-Hydroxycorticosterone => 2 H2O + NADP + Aldosterone (rxn26990; gapfilling)
Nicotine + Reduced-Flavoproteins <=> 5 H+ + (S)-1-(methylene-11C)-2-(3-pyridinyl)pyrrolidinium + Oxidized-Flavoproteins (rxn26993; gapfilling)
NADPH + O2 + Nicotine <=> H2O + NADP + nicotine N'-oxide (rxn26996; gapfilling)
S-Adenosyl-L-methionine + Nicotine <=> S-Adenosyl-homocysteine + N-methylnicotinium ion (rxn26997; gapfilling)
UDPglucuronate + Nicotine <=> UDP + H+ + nicotine-glucuronide (rxn26998; gapfilling)
3-phosphoadenylylsulfate + Dopamine => Adenosine 3-5-bisphosphate + H+ + Dopamine 3-O-sulfate (rxn27002; gapfilling)
UDP-N-acetylglucosamine + L-Malate <=> UDP + H+ + GlcNAc-Mal (rxn27003; gapfilling)
H2O + GlcNAc-Mal <=> Acetate + GlcN-Mal (rxn27004; gapfilling)
L-Cysteine + GlcN-Mal <=> H2O + BSH (rxn27005; gapfilling)
L-Malate + Menaquinones <=> Oxaloacetate + Menaquinols (rxn27006; gapfilling)
NADPH + O2 + H+ + 1-deoxypentalenate => H2O + NADP + pentalenate (rxn27008; gapfilling)
H2O + alpha-L-galactose-1-phosphate <=> Phosphate + beta-L-galactose (rxn27010; gapfilling)
2 NADPH + 2 H+ + VERY-LONG-CHAIN-FATTY-ACYL-COA <=> 2 NADP + CoA + Very-Long-Chain-Alcohols (rxn27019; gapfilling)
Fatty-Acyl-CoA + Very-Long-Chain-Alcohols <=> CoA + Wax-Esters (rxn27027; gapfilling)
NAD + Glycine + L-Cysteine => 3 H2O + L-Alanine + Nicotinamide + 2-carboxylate-4-methyl-5-beta-(ethyl adenosine 5-diphosphate) thiazole (rxn27029; gapfilling)
H2O + 2-carboxylate-4-methyl-5-beta-(ethyl adenosine 5-diphosphate) thiazole => CO2 + AMP + H+ + 4-Methyl-5--2-phosphoethyl-thiazole (rxn27030; gapfilling)
NADPH + O2 + H+ + L-Cysteine + 5-Methylthiopentanaldoxime => 2 H2O + NADP + S-5-methylthiopentylhydroximoyl-L-cysteine (rxn27036; gapfilling)
NADPH + O2 + H+ + L-Cysteine + 6-Methylthiohexanaldoxime => 2 H2O + NADP + S-6-methylthiohexylhydroximoyl-L-cysteine (rxn27037; gapfilling)
NADPH + O2 + H+ + L-Cysteine + 7-Methylthioheptanaldoxime => 2 H2O + NADP + S-7-methylthioheptylhydroximoyl-L-cysteine (rxn27038; gapfilling)
NADPH + O2 + H+ + L-Cysteine + 8-Methylthiooctanaldoxime => 2 H2O + NADP + S-8-methylthiooctylhydroximoyl-L-cysteine (rxn27039; gapfilling)
NADPH + O2 + H+ + L-Cysteine + 9-Methylthiononanaldoxime => 2 H2O + NADP + S-9-methylthiononylhydroximoyl-L-cysteine (rxn27040; gapfilling)
H2O + S-5-methylthiopentylhydroximoyl-L-cysteine => NH3 + Pyruvate + H+ + 5-methylthiopentylhydroximate (rxn27041; gapfilling)
H2O + S-6-methylthiohexylhydroximoyl-L-cysteine => NH3 + Pyruvate + H+ + 6-methylthiohexylhydroximate (rxn27042; gapfilling)
H2O + S-7-methylthioheptylhydroximoyl-L-cysteine => NH3 + Pyruvate + H+ + 7-methylthioheptylhydroximate (rxn27043; gapfilling)
H2O + S-8-methylthiooctylhydroximoyl-L-cysteine => NH3 + Pyruvate + H+ + 8-methylthiooctylhydroximate (rxn27044; gapfilling)
H2O + S-9-methylthiononylhydroximoyl-L-cysteine => NH3 + Pyruvate + H+ + 9-methylthiononylhydroximate (rxn27045; gapfilling)
5-methylthiopentylhydroximate + UDP-GLUCOSE => UDP + 4-Methylthiobutyl-desulfoglucosinolate (rxn27046; gapfilling)
6-methylthiohexylhydroximate + UDP-GLUCOSE => UDP + 5-methylthiopentyldesulfoglucosinolate (rxn27048; gapfilling)
7-methylthioheptylhydroximate + UDP-GLUCOSE => UDP + 6-methylthiohexyldesulfoglucosinolate (rxn27050; gapfilling)
8-methylthiooctylhydroximate + UDP-GLUCOSE => UDP + 7-methylthioheptyldesulfoglucosinolate (rxn27052; gapfilling)
9-methylthiononylhydroximate + UDP-GLUCOSE => UDP + 8-methylthiooctyldesulfoglucosinolate (rxn27054; gapfilling)
3-phosphoadenylylsulfate + 7-methylthioheptyldesulfoglucosinolate => Adenosine 3-5-bisphosphate + H+ + 7-Methylthioheptyl glucosinolate (rxn27058; gapfilling)
3-phosphoadenylylsulfate + 8-methylthiooctyldesulfoglucosinolate => Adenosine 3-5-bisphosphate + H+ + 8-Methylthiooctyl glucosinolate (rxn27059; gapfilling)
7-Methylthioheptyl glucosinolate <=> 7-methylsulfinylheptyl glucosinolate (rxn27063; gapfilling)
8-Methylthiooctyl glucosinolate <=> Glucohirsutin (rxn27064; gapfilling)
Glucoraphanin <=> 4-hydroxybutylglucosinolate (rxn27065; gapfilling)
O2 + Glucoraphanin <=> H+ + Gluconapin + methanesulfonate (rxn27066; gapfilling)
O2 + Gluconapin + Donor-H2 <=> H2O + Acceptor + 2-hydroxy-3-butenylglucosinolate (rxn27067; gapfilling)
indol-3-ylacetothiohydroxamate-O-sulfonate <=> Sulfate + indol-3-ylmethylisothiocyanate (rxn27074; gapfilling)
3-Indoleacetonitrile => indol-3-ylacetothiohydroxamate-O-sulfonate (rxn27075; gapfilling)
GSH + 4-methoxy-3-indolylmethylisothiocyanate <=> H+ + 4-methoxy-3-indolylmethylisothiocyanate-glutathione (rxn27085; gapfilling)
2 H2O + 4-methoxy-3-indolylmethylisothiocyanate-glutathione <=> L-Glutamate + Glycine + 2-thioxo1,3-thiazolidine-4-carboxylate + 4-methoxy-3-indolylmethylamine (rxn27086; gapfilling)
GSH + indol-3-ylmethylisothiocyanate <=> H+ + indol-3-ylmethylisothiocyanate-glutathione (rxn27087; gapfilling)
2 H2O + indol-3-ylmethylisothiocyanate-glutathione <=> L-Glutamate + Glycine + 3-aminomethylindole + 2-thioxo1,3-thiazolidine-4-carboxylate (rxn27088; gapfilling)
H2O + Methyl salicylate <=> H+ + Methanol + SALC (rxn27089; gapfilling)
O2 + S-2-Hydroxyacids1 <=> H2O2 + H+ + 2-Oxo-carboxylates (rxn27094; gapfilling)
H2O + Sarcosine + ETF-Oxidized <=> Glycine + Formaldehyde + ETF-Reduced (rxn27099; gapfilling)
O2 + Secondary-Alcohols <=> H2O2 + LONG-CHAIN-KETONE (rxn27102; gapfilling)
Selenocysteine + Donor-H2 <=> L-Alanine + H+ + Selenide + Acceptor (rxn27103; gapfilling)
ATP + L-Serine + SER-tRNAs <=> PPi + AMP + 2 H+ + Charged-SER-tRNAs (rxn27105; gapfilling)
Shikimate + Quinones <=> 3-Dehydroshikimate + Reduced-Quinones (rxn27111; gapfilling)
Sinapate + UDP-GLUCOSE => UDP + 1-O-Sinapoyl-beta-D-glucose (rxn27204; gapfilling)
H2O + D-glucitol 6-phosphate <=> Phosphate + Sorbitol (rxn27205; gapfilling)
L-Sorbose + Acceptor <=> 5-Dehydro-D-fructose + Donor-H2 (rxn27206; gapfilling)
2 Sulfate + 11 H+ + 8 e- <=> 5 H2O + H2S2O3 (rxn27207; gapfilling)
H2O + Spermidine + Acceptor <=> 4-Aminobutanal + 1,3-Propanediamine + Donor-H2 (rxn27209; gapfilling)
H2O + Sphingomyelins <=> H+ + Choline + Ceramide phosphate (rxn27210; gapfilling)
H2O + Sphingomyelins <=> H+ + Phosphocholine + Ceramides (rxn27211; gapfilling)
Sphingoid + ACYL-COA <=> CoA + H+ + Ceramides (rxn27212; gapfilling)
3-oxo-D5-steroids <=> 3-Oxo-Delta-4-Steroids (rxn27218; gapfilling)
H2O + Steryl-Esters <=> Fatty-Acids + Sterols (rxn27219; gapfilling)
Sterols + UDP-GLUCOSE <=> UDP + H+ + O-Glucosylsterols (rxn27220; gapfilling)
Cholesterol + ACYL-COA <=> CoA + Cholesterol-esters (rxn27222; gapfilling)
Succinate + Ubiquinones <=> Fumarate + Ubiquinols (rxn27229; gapfilling)
beta-D-Fructose 6-phosphate + UDP-GLUCOSE <=> UDP + H+ + 6-Phosphosucrose (rxn27254; gapfilling)
Phosphate + Sucrose => Glucose-1-phosphate + beta-D-Fructose (rxn27255; gapfilling)
UDP-GLUCOSE + beta-D-Fructose <=> UDP + H+ + Sucrose (rxn27256; gapfilling)
H2O + Sugar-Phosphate <=> Phosphate + Sugar (rxn27258; gapfilling)
3 H2O + 4 Fe+3 + S-Sulfanylglutathione <=> GSH + 5 H+ + Sulfite + 4 Fe+2 (rxn27261; gapfilling)
H2O + Sulfite + 2 Cytochromes-C-Oxidized => Sulfate + 3 H+ + 2 Cytochromes-C-Reduced (rxn27263; gapfilling)
3 H2O + H2S + 6 Oxidized-ferredoxins => 6 H+ + Sulfite + 6 Reduced-ferredoxins (rxn27266; gapfilling)
3 H2O + H2S + Acceptor <=> 6 H+ + Sulfite + Donor-H2 (rxn27267; gapfilling)
GSH + S <=> S-Sulfanylglutathione (rxn27268; gapfilling)
H2O + Taurine + Acceptor <=> NH3 + H+ + Sulfoacetaldehyde + Donor-H2 (rxn27274; gapfilling)
NADH + O2 + H+ + Toluate => H2O + NAD + 4-carboxybenzyl alcohol (rxn27277; gapfilling)
S-Adenosyl-L-methionine + Formate-acetyltransferase-glycine + Reduced-flavodoxins <=> L-Methionine + H+ + 5'-Deoxyadenosine + Flavodoxins-Semiquinones + Formate-acetyltrans-glycine-radical (rxn27281; gapfilling)
Teichoic-P-Gro + UDP-GLUCOSE <=> UDP + H+ + Teichoic-P-Gro-Glc (rxn27284; gapfilling)
1-deoxy-D-xylulose5-phosphate + Iminoglycine + Thiocarboxyadenylated-ThiS-Proteins <=> 2 H2O + H+ + 2-[(2R,5Z)-2-Carboxy-4-methylthiazol-5(2H)-ylidene]ethyl phosphate + Thi-S (rxn27289; gapfilling)
H2O + Saturated-Fatty-Acyl-CoA <=> CoA + H+ + CPD66-39 (rxn27290; gapfilling)
S-Adenosyl-L-methionine + Thiols <=> S-Adenosyl-homocysteine + H+ + Methyl-thioethers (rxn27315; gapfilling)
3-phosphoadenylylsulfate + Thiols <=> Adenosine 3-5-bisphosphate + H+ + S-Alkyl thiosulfate (rxn27316; gapfilling)
NADPH + H+ + Ox-Thioredoxin => NADP + Red-Thioredoxin (rxn27318; gapfilling)
2 H+ + 2 e- + Ox-Thioredoxin <=> Red-Thioredoxin (rxn27319; gapfilling)
2 H2S2O3 + 2 Cytochromes-C-Oxidized <=> 2 H+ + Tetrathionate + 2 Cytochromes-C-Reduced (rxn27320; gapfilling)
HCN + H2S2O3 <=> H+ + Sulfite + Thiocyanate (rxn27322; gapfilling)
ATP + L-Threonine + THR-tRNAs <=> PPi + AMP + 2 H+ + Charged-THR-tRNAs (rxn27324; gapfilling)
Phosphate + Thymidine <=> Thymine + DEOXY-RIBOSE-1P (rxn27328; gapfilling)
H+ + I- + T3 + Acceptor <=> Donor-H2 + 3,3',5,5'-tetraiodo-L-thyronine (rxn27329; gapfilling)
NAD + ACYL-COA <=> NADH + H+ + TRANS-D2-ENOYL-COA (rxn27338; gapfilling)
trans-L-3-Hydroxyproline => H2O + H+ + 1-Pyrroline-2-carboxylate (rxn27341; gapfilling)
NADP + Saturated-Fatty-Acyl-CoA <=> NADPH + H+ + TRANS-D2-ENOYL-COA (rxn27380; gapfilling)
H2O + TRHL => beta-D-Glucose + alpha-D-Glucose (rxn27381; gapfilling)
alpha-D-Glucose 6-phosphate + UDP-GLUCOSE <=> UDP + H+ + Trehalose 6-phosphate (rxn27383; gapfilling)
S-Adenosyl-L-methionine + tRNA-Holder <=> S-Adenosyl-homocysteine + tRNAs-Containing-N6-Methyladenine (rxn27387; gapfilling)
ATP + 2 CTP + tRNA-precursors <=> 3 PPi + tRNAs-with-CCA (rxn27388; gapfilling)
L-Cysteine + Activated-tRNA <=> L-Serine + tRNA-Containing-Thionucleotide (rxn27391; gapfilling)
ATP + L-Tryptophan + TRP-tRNAs <=> PPi + AMP + 2 H+ + Charged-TRP-tRNAs (rxn27394; gapfilling)
O2 + L-Tryptophan + TETRA-H-BIOPTERIN => 5-HTP + 4alpha-hydroxy-5,6,7,8-tetrahydrobiopterin (rxn27395; gapfilling)
H2O + L-Tryptophan + NAD-P-OR-NOP <=> NH3 + H+ + Indolepyruvate + NADH-P-OR-NOP (rxn27396; gapfilling)
Glycerate + NAD-P-OR-NOP <=> H+ + Tartronate semialdehyde + NADH-P-OR-NOP (rxn27397; gapfilling)
Acetyl-CoA + Tubulin-L-Lysine <=> CoA + H+ + Tubulin-acetyl-L-lysine (rxn27398; gapfilling)
ATP + L-Tyrosine + TYR-tRNAs <=> PPi + AMP + H+ + Charged-TYR-tRNAs (rxn27399; gapfilling)
O2 + L-Tyrosine + TETRA-H-BIOPTERIN => L-Dopa + 4alpha-hydroxy-5,6,7,8-tetrahydrobiopterin (rxn27400; gapfilling)
Cytochromes-B + Red-Ubiquinol-8-Oxidoreductases <=> Cytochromes-B-Reduced + Ox-Ubiquinone-8-Oxidoreductases (rxn27402; gapfilling)
ATP + Calmodulins + Ubiquitins <=> PPi + AMP + UBIQUITINN-CALMODULIN (rxn27403; gapfilling)
ATP + Protein-L-lysine + Ubiquitins <=> PPi + AMP + PROTEIN-N-UBIQUITYL-LYSINE (rxn27404; gapfilling)
UDP-L-ARABINOSE <=> UDP-xylose (rxn27405; gapfilling)
H+ + UDPgalacturonate => CO2 + UDP-L-ARABINOSE (rxn27407; gapfilling)
UDP-GLUCOSE => H2O + UDP-4-oxo-6-deoxy-D-glucose (rxn27408; gapfilling)
UDPglucuronate + Non-Glucur-Glucuronoside-Acceptors <=> UDP + Glucuronosylated-Glucuronoside-Acceptors (rxn27411; gapfilling)
UDP-GLUCOSE <=> UDP-galactose (rxn27412; gapfilling)
Undecaprenyl diphospho N-acetyl-glucosamine + UDP-N-acetyl-beta-D-mannosaminouronate <=> UDP + H+ + Undecaprenyl-diphospho-N-acetylglucosamine-N-acetylmannosaminuronate (rxn27413; gapfilling)
H2O + 2 NAD + UDP-N-acetyl-D-mannosamine <=> 2 NADH + 3 H+ + UDP-N-acetyl-beta-D-mannosaminouronate (rxn27414; gapfilling)
UDP + Red-Thioredoxin => H2O + dUDP + Ox-Thioredoxin (rxn27415; gapfilling)
H2O + UDP-sugar <=> H+ + UMP + Alpha-D-aldose-1-phosphates (rxn27416; gapfilling)
H2O + 2 NAD + UDP-GLUCOSE <=> 2 NADH + 3 H+ + UDPglucuronate (rxn27418; gapfilling)
O2 + RH + Reduced-Flavoproteins <=> H2O + Alcohols + Oxidized-Flavoproteins (rxn27421; gapfilling)
Phosphate + Deoxyuridine <=> Uracil + DEOXY-RIBOSE-1P (rxn27423; gapfilling)
H2O + Uracil + Acceptor <=> 2 H+ + Malonylurea + Donor-H2 (rxn27424; gapfilling)
H2O + Uridine <=> Uracil + RIBOSE (rxn27430; gapfilling)
UTP + Gln-B <=> PPi + URIDYLYL-PROTEIN-PII (rxn27431; gapfilling)
H2O + 2-Oxoglutarate + 5-Acetamidopentanoate <=> L-Glutamate + Acetate + 5-Oxopentanoate (rxn27437; gapfilling)
Chloroethylene + Donor-H2 <=> H+ + Cl- + Ethylene + Acceptor (rxn27439; gapfilling)
H2O + Wax-Esters <=> H+ + Long-Chain-Carboxylates + Long-chain-alcohols (rxn27444; gapfilling)
D-Xylose <=> D-Lyxulose (rxn27445; gapfilling)
D-xylonate => H2O + 2-Dehydro-3-deoxy-D-pentonate (rxn27446; gapfilling)
NADP + 2 S-Adenosyl-homocysteine + 2 METHIONINE-SYNTHASE-METHYLCOBALAMIN <=> NADPH + 2 S-Adenosyl-L-methionine + 2 METHIONINE-SYNTHASE-COBALAMIN + Methionine-synthase-cob-I-alamins (rxn27474; gapfilling)
H2O + 2 H+ + Isopentenyldiphosphate + NAD-P-OR-NOP <=> NADH-P-OR-NOP + (E)-4-hydroxy-3-methylbut 2-en-1-yl diphosphate (rxn27475; gapfilling)
H2O + NAD(P) + IPP <=> (E)-4-hydroxy-3-methylbut 2-en-1-yl diphosphate + NAD(P)H (rxn27478; gapfilling)
15,16-Dihydrobiliverdin + MONOMER-11892 <=> Biliverdin + Reduced-ferredoxins (rxn27485; gapfilling)
Sulfite + Ox-Thioredoxin + PAP => 3-phosphoadenylylsulfate + 3 H+ + Red-Thioredoxin (rxn27490; gapfilling)
S-Adenosyl-L-methionine + Reduced-flavodoxins + PYRUVFORMLY-INACTIVE-CPLX <=> L-Methionine + 5'-Deoxyadenosine + Oxidized-flavodoxins + PYRUVFORMLY-CPLX (rxn27492; gapfilling)
H2O + 2,4-Diaminopentanoate + NAD(P) <=> NH3 + H+ + 2-amino-4-ketopentanoate + NAD(P)H (rxn27496; gapfilling)
FADH2 + tiglyl-CoA => FAD + 4 H+ + 2-Methylbutyryl-CoA (rxn27498; gapfilling)
2-Methylbutyryl-CoA + Acceptor <=> Donor-H2 + tiglyl-CoA (rxn27499; gapfilling)
Propionyl-CoA + 3-alpha,7-alpha,12-alpha-trihydroxy-5-beta-cholanoyl-CoA <=> CoA + 3alpha,7alpha,12alpha-Trihydroxy-5beta-24-oxocholestanoyl-CoA (rxn27505; gapfilling)
Malonyl-acyl-carrierprotein- + Palmitoleoyl-ACPs + (Z)-hexadec-11-enoyl-ACP <=> CO2 + ACP + 3-oxo-cis-vaccenoyl-ACPs + (Z)-3-oxooctadec-13-enoyl-ACP (rxn27506; gapfilling)
Octanoyl-ACP + General-Protein-Substrates + OCTANOYL-ACP <=> ACP + Protein-N-6-octanoyl-lysines (rxn27507; gapfilling)
ACYL-COA + a-long-chain-alcohol <=> CoA + Long-Chain-Esters (rxn27508; gapfilling)
Protein + UDP-GLUCOSE <=> UDP + CPD-8540 (rxn27511; gapfilling)
General-Protein-Substrates + UDP-GLUCOSE <=> UDP + CPD-8540 (rxn27512; gapfilling)
GDP-mannose + Lipid-linked-mannosyl-oligos <=> Lipid-linked-13-mannosyl-mannose-oligos (rxn27513; gapfilling)
GUANOSINE_DIPHOSPHATE_FUCOSE + GnGn-GP <=> GDP + 2 H+ + N(4)-{N-acetyl-beta-D-glucosaminyl-(1,2)-alpha-D-mannosyl-(1,3)-[N-acetyl-beta-D-glucosaminyl-(1,2)-alpha-D-mannosyl-(1,6)]-beta-D-mannosyl-(1,4)-N-acetyl-beta-D-glucosaminyl-(1,4)-[alpha-L-fucosyl-(1,3)]-N-acetyl-beta-D-glucosaminyl}asparagine (rxn27514; gapfilling)
UDP-N-acetylglucosamine + beta-D-Glucuronosyl-(1->4)-N-acetyl-alpha-D-glucosaminylproteoglycan + Heparan-glucuronate-terminal <=> UDP + N-Acetyl-alpha-D-glucosaminyl-(1->4)-beta-D-glucuronosyl-(1->4)-N- acetyl-alpha-D-glucosaminylproteoglycan + Heparan-NAc-glucosaminide (rxn27516; gapfilling)
NAD + 2 Diphthamide => Nicotinamide + 2 EF-2 N-(ADP-D-ribosyl)diphthamide (rxn27518; gapfilling)
2 S-Adenosyl-L-methionine + 3 S + Protein-6-N-octanoyl-lysine <=> 2 L-Methionine + 2 5'-Deoxyadenosine + Protein-6-N-lipoyl-lysine (rxn27532; gapfilling)
Malonyl-acyl-carrierprotein- + Acetyl-ACP <=> CO2 + Acetoacetyl-ACP + All-ACPs (rxn27545; gapfilling)
Malonyl-acyl-carrierprotein- + Acyl-[acyl-carrier protein] + Saturated-Fatty-Acyl-ACPs <=> CO2 + ACP + 3-Oxoacyl-[acyl-carrier protein] (rxn27546; gapfilling)
MALTOOLIGOSYLTREHALOSE <=> TRHL + CPD-1790 (rxn27554; gapfilling)
CoA + CO + Methylated-corrinoid-Fe-S-Proteins <=> Acetyl-CoA + Co-E-Clth (rxn27672; gapfilling)
FAD + ACYL-COA + Saturated-Fatty-Acyl-CoA <=> FADH2 + D2-ENOYL-COA (rxn27676; gapfilling)
ATP + CoA + Fatty-Acids <=> PPi + AMP + ACYL-COA + Saturated-Fatty-Acyl-CoA (rxn27677; gapfilling)
NAD + Alcohols <=> NADH + H+ + Aldehydes-Or-Ketones (rxn27699; gapfilling)
H2O + NAD(P) + an_aldehyde <=> NAD(P)H + an_acid (rxn27701; gapfilling)
ARCA-MONOMER + PHOSPHO-ARCB717 <=> ARCB-MONOMER + PHOSPHO-ARCA (rxn27705; gapfilling)
ARCA-MONOMER + PHOSPHO-ARCB-HIS <=> ARCB-MONOMER + PHOSPHO-ARCA (rxn27711; gapfilling)
ATP + ARCB-MONOMER <=> ADP + PHOSPHO-ARCB-HIS (rxn27712; gapfilling)
PHOSPHO-ARCB-ASP <=> PHOSPHO-ARCB717 (rxn27713; gapfilling)
PHOSPHO-ARCB-HIS <=> PHOSPHO-ARCB-ASP (rxn27714; gapfilling)
H2O + O2 + L-Arginine => NH3 + H2O2 + 2-Oxo-5-guanidinopentanoate (rxn27715; gapfilling)
ATOC-MONOMER + PHOSPHO-ATOS <=> ATOS-MONOMER + PHOSPHO-ATOC (rxn27726; gapfilling)
BAER-MONOMER + PHOSPHO-BAES <=> BAES-MONOMER + PHOSPHO-BAER (rxn27729; gapfilling)
ATP + BAES-MONOMER <=> ADP + PHOSPHO-BAES (rxn27730; gapfilling)
ATP + BARA-MONOMER <=> ADP + MONOMER0-4210 (rxn27731; gapfilling)
OMPR-MONOMER + PHOSPHO-BARA-HIS <=> BARA-MONOMER + PHOSPHO-OMPR (rxn27732; gapfilling)
BASR-MONOMER + PHOSPHO-BASS <=> BASS-MONOMER + PHOSPHO-BASR (rxn27733; gapfilling)
ATP + BASS-MONOMER <=> ADP + PHOSPHO-BASS (rxn27734; gapfilling)
NADH + H+ + Acetoacetyl-CoA <=> NAD + (R)-3-Hydroxybutanoyl-CoA (rxn27735; gapfilling)
ATP + CO2 + BCCP-dimers <=> ADP + Phosphate + Carboxybiotin-BCCP (rxn27736; gapfilling)
PPi + CDP-1-18:1(9Z)-2-16:0-glycerol => CTP + H+ + 1-(9Z-octadecenoyl)-2-hexadecanoyl-sn-glycero-3-phosphate (rxn27745; gapfilling)
PPi + CDP-1,2-dioctadecenoylglycerol => CTP + H+ + 1,2-(9Z-octadecenoyl)-sn-glycero-3-phosphate (rxn27746; gapfilling)
PHOSPHO-CHEB <=> Phosphate + CHEB-MONOMER (rxn27754; gapfilling)
S-Adenosyl-L-methionine + TAP-GLU <=> S-Adenosyl-homocysteine + TAP-GLUME (rxn27759; gapfilling)
S-Adenosyl-L-methionine + TAR-GLU <=> S-Adenosyl-homocysteine + TAR-GLUME (rxn27760; gapfilling)
S-Adenosyl-L-methionine + TRG-GLU <=> S-Adenosyl-homocysteine + TRG-GLUME (rxn27761; gapfilling)
S-Adenosyl-L-methionine + TSR-GLU <=> S-Adenosyl-homocysteine + TSR-GLUME (rxn27762; gapfilling)
H2O + PHOSPHO-CHEY <=> Phosphate + CHEY-MONOMER (rxn27763; gapfilling)
ATP + CPXA-MONOMER <=> ADP + PHOSPHO-CPXA (rxn27767; gapfilling)
CPXR-MONOMER + PHOSPHO-CPXA <=> CPLX0-7748 + CPXA-MONOMER (rxn27768; gapfilling)
CREB-MONOMER + PHOSPHO-CREC <=> CREC-MONOMER + PHOSPHO-CREB (rxn27769; gapfilling)
ATP + CREC-MONOMER <=> ADP + PHOSPHO-CREC (rxn27770; gapfilling)
ATP + DCUS-MONOMER <=> ADP + PHOSPHO-DCUS-MONOMER (rxn27782; gapfilling)
FeS-Proteins-Reduced + Ox-Demethylmenaquinone-Oxidoreductases <=> FeS-Proteins + Red-Demethylmenaquinol-Oxidoreductases (rxn27830; gapfilling)
Cytochromes-B + Red-Demethylmenaquinol-Oxidoreductases <=> Cytochromes-B-Reduced + Ox-Demethylmenaquinone-Oxidoreductases (rxn27831; gapfilling)
S-Adenosyl-L-methionine + DNA <=> S-Adenosyl-homocysteine + 5-Methylcytosine-DNA (rxn27832; gapfilling)
ATP + ENVZ-MONOMER <=> ADP + PHOSPHO-ENVZ (rxn27848; gapfilling)
H2O + Epoxide <=> glycols + Glycols (rxn27849; gapfilling)
EVGA-MONOMER + PHOSPHO-EVGS <=> EVGS-MONOMER + PHOSPHO-EVGA (rxn27850; gapfilling)
FeS-Proteins-Reduced + Ox-Ubiquinone-8-Oxidoreductases <=> FeS-Proteins + Red-Ubiquinol-8-Oxidoreductases (rxn27854; gapfilling)
H2O + L-Glutamate + NAD(P) <=> NH3 + 2-Oxoglutarate + NAD(P)H (rxn27885; gapfilling)
Glutaryl-CoA + Acceptor <=> CO2 + Crotonyl-CoA + Donor-H2 (rxn27890; gapfilling)
Glycerol-3-phosphate + Acceptor <=> Glycerone-phosphate + Donor-H2 (rxn27905; gapfilling)
HYDG-MONOMER + PHOSPHO-HYDH <=> HYDH-MONOMER + PHOSPHO-HYDG (rxn27934; gapfilling)
ATP + HYDH-MONOMER <=> ADP + PHOSPHO-HYDH (rxn27935; gapfilling)
NAD + D-isocitrate => NADH + CO2 + 2-Oxoglutarate + 3 H+ (rxn27954; gapfilling)
ATP + KDPD-MONOMER <=> ADP + PHOSPHO-KDPD (rxn27958; gapfilling)
H2O + O2 + Amino-Acids-20 <=> NH3 + H2O2 + 2-Oxo-Acids (rxn27961; gapfilling)
O2 + Lathosterol => H2O2 + Provitamin D3 (rxn27971; gapfilling)
L-Malate + Acceptor <=> Oxaloacetate + Donor-H2 (rxn27977; gapfilling)
Phosphate + Maltotetraose <=> Glucose-1-phosphate + CPD-1790 (rxn27981; gapfilling)
H2O + TAP-GLUME <=> Methanol + TAP-GLU (rxn27988; gapfilling)
H2O + TAR-GLUME <=> Methanol + TAR-GLU (rxn27989; gapfilling)
H2O + TRG-GLUME <=> Methanol + TRG-GLU (rxn27990; gapfilling)
H2O + TSR-GLUME <=> Methanol + TSR-GLU (rxn27991; gapfilling)
FeS-Proteins-Reduced + Ox-Menaquinone-8-Oxidoreductases <=> FeS-Proteins + Red-Menaquinol-8-Oxidoreductases (rxn27992; gapfilling)
5-Methyltetrahydrofolate + Oxidized-ferredoxins => 2 H+ + 5-10-Methylenetetrahydrofolate + Reduced-ferredoxins (rxn28000; gapfilling)
NARL-MONOMER + PHOSPHO-NARQ <=> NARQ-MONOMER + PHOSPHO-NARL (rxn28026; gapfilling)
NARL-MONOMER + PHOSPHO-NARX <=> NARX-MONOMER + PHOSPHO-NARL (rxn28027; gapfilling)
NARP-MONOMER + PHOSPHO-NARQ <=> NARQ-MONOMER + PHOSPHO-NARP (rxn28028; gapfilling)
NARP-MONOMER + PHOSPHO-NARX <=> NARX-MONOMER + PHOSPHO-NARP (rxn28029; gapfilling)
ATP + NARQ-MONOMER <=> ADP + PHOSPHO-NARQ (rxn28030; gapfilling)
ATP + NARX-MONOMER <=> ADP + PHOSPHO-NARX (rxn28031; gapfilling)
H2O + NO + Cytochromes-C <=> 2 H+ + Nitrite + Cytochromes-C-Reduced (rxn28032; gapfilling)
H2O + N2 + Acceptor <=> Nitrous oxide + Donor-H2 (rxn28033; gapfilling)
H2O + PROTEIN-NRIP <=> Phosphate + GLNG-CPLX (rxn28038; gapfilling)
ATP + PROTEIN-NRII <=> ADP + PROTEIN-NRIIP (rxn28039; gapfilling)
GLNG-CPLX + PROTEIN-NRIIP <=> PROTEIN-NRII + PROTEIN-NRIP (rxn28040; gapfilling)
PYRUVFORMLY-CPLX <=> PYRUVFORMLY-INACTIVE-CPLX (rxn28058; gapfilling)
PHOB-MONOMER + PHOSPHO-CREC <=> CREC-CPLX + PHOSPHO-PHOB (rxn28062; gapfilling)
PHOB-MONOMER + PHOSPHO-PHOR <=> PHOR-MONOMER + PHOSPHO-PHOB (rxn28063; gapfilling)
PHOP-MONOMER + PHOSPHO-PHOQ <=> PHOQ-MONOMER + PHOSPHO-PHOP (rxn28064; gapfilling)
ATP + PHOQ-MONOMER <=> ADP + PHOSPHO-PHOQ (rxn28065; gapfilling)
ATP + PHOR-MONOMER <=> ADP + PHOSPHO-PHOR (rxn28066; gapfilling)
Glycerol-3-phosphate + CDP-1-18:1(9Z)-2-16:0-glycerol => CMP + H+ + phosphatidylglycerophosphate (1-18:1(9Z), 2-16:1) (rxn28070; gapfilling)
H2O + Lecithin <=> Carboxylates + 1-Acylglycero-Phosphocholines (rxn28077; gapfilling)
H+ + Prostaglandin H2 <=> (5Z,13E)-(15S)-11-alpha,15-dihydroxy-9-oxoprosta-5,13-dienoate (rxn28092; gapfilling)
2-Oxo-Acids <=> CO2 + Aldehydes (rxn28117; gapfilling)
H2O + Pyruvate + Ubiquinone-8 => CO2 + Acetate + ubiquinol(8) (rxn28122; gapfilling)
ACYL-COA + PD01520 <=> MONOMER-51 (rxn28125; gapfilling)
D-fructose-1-phosphate + PC00061 <=> CPLX-127 (rxn28126; gapfilling)
beta-D-Fructose 1,6-bisphosphate + PC00061 <=> CPLX-128 (rxn28127; gapfilling)
beta D-Galactose + PD03028 <=> MONOMER-52 (rxn28128; gapfilling)
beta D-Galactose + PD00261 <=> MONOMER-53 (rxn28129; gapfilling)
Glycerol-3-phosphate + PD03576 <=> MONOMER-54 (rxn28130; gapfilling)
GLCN + PD03585 <=> MONOMER-55 (rxn28131; gapfilling)
RIBOSE + PD03867 <=> MONOMER-60 (rxn28132; gapfilling)
4-methylthio 2-oxobutyrate + Amino-Acids-20 <=> L-Methionine + Keto-Acid (rxn28133; gapfilling)
ATP + Amylotriose + PD00237 <=> MONOMER0-158 (rxn28134; gapfilling)
allolactose + PD00763 <=> MONOMER0-159 (rxn28135; gapfilling)
L-Phenylalanine + PD00413 <=> MONOMER0-163 (rxn28136; gapfilling)
Butyryl-CoA + Acceptor <=> Crotonyl-CoA + Donor-H2 (rxn28137; gapfilling)
PPi + AMP + capryloyl-CoA => ATP + CoA + 4 H+ + octanoate (rxn28138; gapfilling)
ATP + RCSC-MONOMER <=> ADP + PHOSPHO-RCSC (rxn28140; gapfilling)
PHOSPHO-RSTB + RSTA-MONOMER <=> PHOSPHO-RSTA + RSTB-MONOMER (rxn28148; gapfilling)
ATP + RSTB-MONOMER <=> ADP + PHOSPHO-RSTB (rxn28149; gapfilling)
H+ + Fatty-Aldehydes + NADH-P-OR-NOP <=> NAD-P-OR-NOP + Primary-Alcohols (rxn28151; gapfilling)
ATP + Ubiquitins <=> PPi + AMP (rxn28162; gapfilling)
ATP + CoA + Fatty-Acids <=> PPi + AMP + Saturated-Fatty-Acyl-CoA (rxn28170; gapfilling)
Selenide <=> Selenocysteine (rxn28171; gapfilling)
Selenide <=> Selenomethionine (rxn28172; gapfilling)
3 H+ + neryl diphosphate => PPi + neryl cation (rxn28180; gapfilling)
neryl cation <=> H2 + alpha-terpinyl cation (rxn28181; gapfilling)
PPi + 2 H+ + neryl diphosphate => Isopentenyldiphosphate + DMAPP + H2 (rxn28184; gapfilling)
L-Cysteine + Carboxyadenylated-MPT-synthases <=> AMP + L-Alanine + Thiocarboxylated-MPT-synthases (rxn28193; gapfilling)
Nitrite + 6 Reduced-ferredoxins => H2O + NH3 + 6 Oxidized-ferredoxins (rxn28196; gapfilling)
NADPH + H+ + 5alpha-cholesta-7,24-dien-3-one <=> NADP + 5alpha-Cholesta-7,24-dien-3beta-ol (rxn28205; gapfilling)
2 H+ + Nitrite + 2 e- <=> H2O + Nitrate (rxn28219; gapfilling)
CoA + CO2 + 3-oxo-docosapentaenoyl-CoA => H+ + Malonyl-CoA + eicosapentaenoyl CoA (rxn28223; gapfilling)
H+ + NADH-P-OR-NOP + 3-oxo-docosapentaenoyl-CoA <=> NAD-P-OR-NOP + 3-hydroxy-docosapentaenoyl-CoA (rxn28224; gapfilling)
3-hydroxy-docosapentaenoyl-CoA => H2O + docosapentaenoyl-2-enoyl-CoA (rxn28227; gapfilling)
docosapentaenoyl-CoA => 2 H+ + docosapentaenoyl-2-enoyl-CoA (rxn28228; gapfilling)
H2O + docosapentaenoyl-CoA => CoA + H+ + Docosapentaenoic acid (rxn28229; gapfilling)
Glycerol-3-phosphate + Palmitoyl-CoA => CoA + 1-Palmitoylglycerol 3-phosphate (rxn28237; gapfilling)
Glycerol-3-phosphate + indol => 2 H+ + Indoleglycerol phosphate (rxn28251; gapfilling)
H2O + Lecithin <=> Linolenate + 1-Acylglycero-Phosphocholines (rxn28257; gapfilling)
Phosphate + Long-linear-glucans <=> Glucose-1-phosphate (rxn28262; gapfilling)
L-Methionine + 2-Oxo-Acids <=> 4-methylthio 2-oxobutyrate + Amino-Acids-20 (rxn28265; gapfilling)
L-Malate => Oxaloacetate + 2 H+ (rxn28275; gapfilling)
Glutaryl-CoA => CO2 + H+ + Crotonyl-CoA (rxn28276; gapfilling)
6-alpha-D--1-4-alpha-D-Glucano--Glucan <=> CPD-1790 (rxn28284; gapfilling)
7,2'-dihydroxy-4'-methoxy-isoflavanol carbocation intermediate 2 => 2 H+ + 7,2'-dihydroxy-4'-methoxy-isoflavanol carbocation intermediate 1 (rxn28289; gapfilling)
7,2'-dihydroxy-4'-methoxy-isoflavanol carbocation intermediate 2 => H2O + 3 H+ + (-)-Medicarpin (rxn28290; gapfilling)
7,2'-dihydroxy-4'-methoxy-isoflavanol-quinonemethide-intermediate-1 <=> 7,2'-dihydroxy-4'-methoxy-isoflavanol-quinonemethide-intermediate-2 (rxn28292; gapfilling)
7,2'-dihydroxy-4'-methoxy-isoflavanol-quinonemethide-intermediate-2 => H2O + H+ + (-)-Medicarpin (rxn28293; gapfilling)
DMAPP + Some-tRNA <=> PPi + Prenyl-tRNAs (rxn28296; gapfilling)
APS + G7071-MONOMER <=> MONOMER-2720 (rxn28304; gapfilling)
GDP-mannose + CPD-5163 => GDP + H+ + CPD-5164 (rxn28312; gapfilling)
Dethiobiotin + Sulfurated-Sulfur-Acceptors <=> H+ + 9-mercaptodesthiobiotin + Unsulfurated-Sulfur-Acceptors (rxn28314; gapfilling)
9-mercaptodesthiobiotin => 2 H+ + BIOT (rxn28316; gapfilling)
2 H2O + 1-Pyrroline-5-carboxylate + NAD-P-OR-NOP <=> L-Glutamate + H+ + NADH-P-OR-NOP (rxn28336; gapfilling)
Malonyl-CoA + Fatty-Acyl-CoA <=> CoA + CO2 + 3-KETOACYL-COA (rxn28354; gapfilling)
NADPH + TRANS-D2-ENOYL-COA <=> NADP + Fatty-Acyl-CoA (rxn28358; gapfilling)
CO2 + 2-Oxoglutarate + NAD(P)H <=> NAD(P) + D-isocitrate (rxn28359; gapfilling)
Nicotine => Niacin + 1-Methylpyrrolinium (rxn28399; gapfilling)
Farnesyldiphosphate => PPi + CPD-8743 (rxn28402; gapfilling)
NADH + Acrylyl-CoA + ETF-REDUCED <=> NAD + Propionyl-CoA + ETF-OXIDIZED (rxn28403; gapfilling)
L-Alanine + 2 H+ + 5-ketooctanal <=> Pyruvate + H2 + 5-aminooctanal (rxn28410; gapfilling)
5 Isopentenyldiphosphate + Farnesyldiphosphate => 5 PPi + Farnesylfarnesylgeraniol (rxn28413; gapfilling)
Phosphoenolpyruvate => D-Erythrose4-phosphate (rxn28416; gapfilling)
3-Dehydroshikimate => D-Erythrose4-phosphate (rxn28417; gapfilling)
1,6,8-trihydroxy-7-methoxy-2-methylanthraquinone => 1,6,7,8-tetrahydroxy-2-methylanthraquinone (rxn28426; gapfilling)
1,6,8-trihydroxy-7-methoxy-2-methylanthraquinone <=> 1,3,8-trihydroxy-2-methoxyanthraquinone (rxn28427; gapfilling)
1,3,8-trihydroxy-2-methoxyanthraquinone => 1,3,5,8-tetrahydroxy-2-methoxyanthraquinone (rxn28428; gapfilling)
1,5,7-trihydroxy-6,8-dimethoxyanthraquinone => 1,3,5,8-tetrahydroxy-2-methoxyanthraquinone (rxn28429; gapfilling)
1,7-dihydroxy-5,6,8-trimethoxyanthraquinone => 1,5,7-trihydroxy-6,8-dimethoxyanthraquinone (rxn28430; gapfilling)
1,7-dihydroxy-6-methoxy-2-methylanthraquinone => 1,7,8-trihydroxy-6-methoxy-2-methylanthraquinone (rxn28433; gapfilling)
1,4,5-trihydroxy-6,7,8-trimethoxy-2-methylanthraquinone => 2 H+ + 1,4-dihydroxy-7,8-dimethoxy-2-methyl-5,6-methylenedioxyanthraquinone (rxn28438; gapfilling)
1,7-dihydroxy-6-methoxy-2-methylanthraquinone => 1-hydroxy-6,7-dimethoxy-2-methylanthraquinone (rxn28439; gapfilling)
1,7-dihydroxy-6-methoxy-2-methylanthraquinone => 1,5,7-trihydroxy-6-methoxy-2-methylanthraquinone (rxn28440; gapfilling)
2,8-dihydroxy-1,3-dimethoxyanthraquinone => 1,5,7-trihydroxy-6,8-dimethoxyanthraquinone (rxn28442; gapfilling)
2,8-dihydroxy-1,3-dimethoxyanthraquinone => 2,5,8-trihydroxy-1,3-dimethoxyanthraquinone (rxn28443; gapfilling)
1,4,7-trihydroxy-6,8-dimethoxy-2methylanthraquinone <=> 2,5,8-trihydroxy-1,3-dimethoxyanthraquinone (rxn28444; gapfilling)
(-)-curcuhydroquinone => 2 H+ + (-)-curcuquinone (rxn28449; gapfilling)
2,2,6,9-tetramethyl-3,6-dihydro-2H-1-benzoxocine-3,8-diol <=> (3R,5S)-5-ethenyl-2,2,8-trimethyl-2,3,4,5-tetrahydro-1-benzoxepine-3,7-diol (rxn28455; gapfilling)
(3R,5S)-5-ethenyl-2,2,8-trimethyl-2,3,4,5-tetrahydro-1-benzoxepine-3,7-diol <=> (2S,4R,5R)-4-ethenyl-2-(2-hydroxypropan-2-yl)-8-methyl-1-oxaspiro[4.5]dec-7-ene-6,9-dione (rxn28456; gapfilling)
3 O2 + 6 H+ + ProtoporphyrinogenIX <=> 6 H2O + Protoporphyrin (rxn28460; gapfilling)
Ferulate <=> 2'-Hydroxyferulic acid (rxn28470; gapfilling)
5,8-dihydroxypsoralen => 5-Hydroxyxanthotoxin + Demethylated-methyl-acceptors (rxn28479; gapfilling)
UDP-N-acetylglucosamine + NAcMur-Peptide-Undecaprenols <=> UDP + H+ + NAcMur-Peptide-NAcGlc-Undecaprenols (rxn28488; gapfilling)
2-Hydroxy-2-methylbutyronitriles <=> HCN + MEK (rxn28490; gapfilling)
IBA-CoA => 2 H+ + 2-trans-indole-3-butyryl-CoA (rxn28497; gapfilling)
H2O + 2-trans-indole-3-butyryl-CoA <=> 3-hydroxy-indole-3-butyryl-CoA (rxn28498; gapfilling)
3-hydroxy-indole-3-butyryl-CoA => 2 H+ + 3-keto-indole-3-butyryl-CoA (rxn28499; gapfilling)
Acetyl-CoA + IAA-CoA => CoA + 8 H+ + 3-keto-indole-3-butyryl-CoA (rxn28501; gapfilling)
H2O + IAA-CoA => CoA + 13 H+ + Indoleacetate (rxn28502; gapfilling)
Glycerol-3-phosphate + Quinones <=> Glycerone-phosphate + Reduced-Quinones (rxn28503; gapfilling)
2 H+ + 2 e- + Quinones <=> Reduced-Quinones (rxn28535; gapfilling)
ATP + (R)-Lipoic acid + E2P-MONOMER <=> PPi + AMP + ACEF-LIPOATE (rxn28556; gapfilling)
ATP + (R)-Lipoic acid + E2O-MONOMER <=> PPi + AMP + SUCB-LIPOATE (rxn28557; gapfilling)
2-Oxoglutarate + SUCB-LIPOATE <=> CO2 + SUCB-S-SUCCINYLDIHYDROLIPOATE (rxn28558; gapfilling)
L-Leucine + PD00353 <=> MONOMER0-155 (rxn28620; gapfilling)
alpha-D-Xylose + EG20253-MONOMER <=> MONOMER0-165 (rxn28621; gapfilling)
cAMP + PC00004 <=> CPLX0-226 (rxn28622; gapfilling)
5-Dehydrogluconate + G7891-MONOMER <=> MONOMER0-1301 (rxn28623; gapfilling)
L-Arginine + PC00005 <=> CPLX0-228 (rxn28624; gapfilling)
NADH + 2 NO + CPLX0-2 <=> H2O + NAD + Nitrous oxide + CPLX0-1 (rxn28625; gapfilling)
Sorbitol + PD00283 <=> MONOMER-56 (rxn28626; gapfilling)
Precursor Z + MONOMER0-4125 <=> Molybdopterin + EG11597-MONOMER (rxn28627; gapfilling)
HYXN + PC00033 <=> CPLX-123 (rxn28630; gapfilling)
alpha-L-Rhamnose + PD00222 <=> MONOMER-47 (rxn28632; gapfilling)
alpha-L-Rhamnose + PC00086 <=> CPLX-124 (rxn28633; gapfilling)
L-Tryptophan + PC00007 <=> CPLX-125 (rxn28634; gapfilling)
Choline + PD00251 <=> MONOMER0-49 (rxn28635; gapfilling)
Phosphoenolpyruvate + PD04099 <=> MONOMER-57 (rxn28636; gapfilling)
SALC + PD00364 <=> MONOMER-58 (rxn28637; gapfilling)
Pyruvate + EG11088-MONOMER <=> MONOMER-59 (rxn28638; gapfilling)
Melibiose + PD00208 <=> MONOMER0-161 (rxn28640; gapfilling)
L-Tyrosine + PD00413 <=> MONOMER0-162 (rxn28642; gapfilling)
Cyanate + PD00291 <=> MONOMER0-164 (rxn28643; gapfilling)
H2O + PHOSPHO-ARCB717 <=> Phosphate + ARCB-MONOMER (rxn28650; gapfilling)
EG11140-MONOMER + PHOSPHO-BARA-HIS <=> BARA-MONOMER + MONOMER0-1 (rxn28652; gapfilling)
FRUCTURONATE + EG20249-MONOMER <=> MONOMER0-2101 (rxn28655; gapfilling)
Glyoxalate + G6276-MONOMER <=> MONOMER0-2201 (rxn28658; gapfilling)
N-Acetyl-beta-D-glucosamine + PD00266 <=> MONOMER0-2261 (rxn28660; gapfilling)
Neu5Ac + G7678-MONOMER <=> MONOMER0-2341 (rxn28661; gapfilling)
(2S,3S)-2-hydroxybutane-1,2,3-tricarboxylate + G6195-MONOMER <=> MONOMER0-2421 (rxn28662; gapfilling)
D-Mannitol + PD00369 <=> MONOMER0-2461 (rxn28663; gapfilling)
G7575-MONOMER + MONOMER0-4171 <=> EG12658-MONOMER + MONOMER0-2741 (rxn28668; gapfilling)
L-Alanine + ALAS-MONOMER <=> CPLX0-7541 (rxn28674; gapfilling)
Acetyl-CoA + EG10873-MONOMER <=> CoA + MONOMER0-2811 (rxn28675; gapfilling)
Pyruvate + PD04099 <=> CPLX0-7605 (rxn28679; gapfilling)
Glyoxalate + CPLX0-7605 <=> CPLX0-7606 (rxn28680; gapfilling)
Fe+2 + PD00260 <=> CPLX0-7620 (rxn28690; gapfilling)
Uracil + PD01352 <=> CPLX0-7651 (rxn28704; gapfilling)
L-Lysine + CPLX0-7669 <=> CPLX0-7670 (rxn28705; gapfilling)
L-Arginine + CPLX0-7669 <=> CPLX0-7671 (rxn28706; gapfilling)
Xanthosine + EG11146-MONOMER <=> CPLX0-7681 (rxn28709; gapfilling)
L-Lactate + EG11962-MONOMER <=> CPLX0-7689 (rxn28711; gapfilling)
UDP-galactose + UDPglucuronate + GUANOSINE_DIPHOSPHATE_FUCOSE + UDP-GLUCOSE <=> colanic acid (rxn28712; gapfilling)